Receptor: Stab1
Organism: Mus musculus
Protein name: Stabilin-1

Ligands in cell-cell communication lists:
1. Cd59b (CD59B glycoprotein): listed by LIANA mouse consensus
2. Postn (Periostin): listed by ConnectomeDB2025; inferred from the human pair; PMID 36325910
3. Sparc (SPARC): listed by ConnectomeDB2025; inferred from the human pair; PMID 16670288
4. Tgfbi (Transforming growth factor-beta-induced protein ig-h3): listed by ConnectomeDB2025; inferred from the human pair; PMID 36325910